Pathway figure: The alternatives of the two-step fermentation process of vitamin C
Paper: Establishing an innovative carbohydrate metabolic pathway for efficient production of 2-keto-l-gulonic acid in Ketogulonicigenium robustum initiated by intronic promoters. Cai-Yun Wang, et al. Microb Cell Fact. 2018;17:81. PMC5960096, F1
Automatic matches of the figure's words to Homo sapiens gene names (unchecked): SLTM, AKR1B10, THRA, PTS, THRB, PTPN5, SDHB

Caption: The alternatives of the two-step fermentation process of vitamin C. a The old version of the two-step fermentation process. b The new version of the two-step fermentation process
